Automatic matches of the figure's words to Homo sapiens gene names (unchecked): AHR, LOX, ATF4, BAX, BCL2, MT-CO2, GC

Caption: Schematic representation of impaired ECM degradation in PCOS. A MMP/TIMP imbalance towards proteases leads to excessive ECM degradation. B MMP-9 increases free IGF-1 levels and exacerbates PCOS pathology. C LOX is involved in collagen and elastin cross-linking, and IL-1β induces the activation of LOX expression through the ERK1/2 and JNK pathways. D ATF4 expression is regulated by the hCG-induced PI3K/Akt signaling pathway. E Reduced ADAMTS1 expression impairs GC proliferation and E2 secretion by altering Bcl2/Bax. MMP, matrix metalloproteinases; TIMP, tissue inhibitors of metalloproteinases; IGF-1, insulin-like growth factor; PAI, plasminogen activator inhibitor-1; ATF4, activating transcription factor 4; COX2, cyclooxygenase-2; PGE2, prostaglandin E2; ADAMTS1, ADAM metallopeptidase with thrombospondin type 1 motif 1; GC, granulosa cell. Image created with bioRender.com
Paper: Extracellular matrix dysregulation in PCOS: pathogenesis, therapeutic strategies, and innovative technologies. Yunxi Liu, et al. J Biol Eng. 2025;19(NA). PMC12229020, F2
Pathway figure: Impaired ECM degradation in PCOS
